HBA1 (hemoglobin, alpha 1)
Signalling relations curated in SPIKE. Organism: Homo sapiens.

Interacts with: PTEN (IP) [PMID 16169070]; NAP1L1 (IP) [PMID 16169070]; ATP6AP1 (IP) [PMID 16169070]; AHSP (Y2H) [PMID 17145710]; HBB (IP) [PMID 16169070]; HLA-B (Y2H) [PMID 17145710]